L-Dopachrome (cpd01169) in ModelSEED biochemistry

formula C9H6NO4, charge -1, mass 192.0; SMILES O=C1C=C2C[C@@H](C(=O)[O-])NC2=CC1=O; InChIKey VJNCICVKUHKIIV-LURJTMIESA-M

Synonyms: (2S)-5,6-dioxo-2,3,5,6-tetrahydro-1H-indole-2-carboxylate; 2-L-Carboxy-2,3-dihydroindole-5,6-quinone; 2-L-carboxy-2,3-dihydroindole-5,6-quinone; dopachrome; indole-5,6-quinoneimine

KEGG C01693; MetaCyc L-DOPACHROME; ChEBI 57509; BiGG L_dpchrm

Consumed in:
- L-Dopa + L-Dopachrome <=> Dopaquinone + Leucodopachrome (rxn02609)
- L-Dopachrome => DHICA (rxn02610, EC 5.3.3.12)
- H+ + L-Dopachrome => CO2 + DHI (rxn02611)